Reaction: (22S)-22-hydroxycholestanol + NADP(+) = O2 + epidihydrocholesterin + NADPH
Not balanced or not checked.

The same reaction in each source database:
- ModelSEED: NADPH + O2 + cholestanol = NADP + (22alpha)-hydroxy-cholestanol

Names: RXN-7878; reac_995

Source identifiers: ModelSEED rxn30934
MetaNetX MNXR179514
